# N1a-N1b:*-C1b:C1b-C1b
KEGG reaction class RC00053 (atom-type changes at the reaction centre, the different atoms and the matched atoms)

Substrate-product pairs
Norspermine / Caldopentamine
Putrescine / Spermidine
Glycine / tRNA containing 5-carboxymethylaminomethyl-2-thiouridine
1,3-Diaminopropane / N8-Acetylspermidine
Ethylamine / N-Ethylglycine
Cadaverine / Aminopropylcadaverine
Putrescine / Carboxyspermidine
Spermidine / Thermospermine
1,3-Diaminopropane / Carboxynorspermidine
Spermidine / N1-Acetylspermine
1,3-Diaminopropane / Norspermidine
Norspermidine / Norspermine
Spermidine / Spermine
tRNA containing 5-(aminomethyl)-2-thiouridine / tRNA containing 5-carboxymethylaminomethyl-2-thiouridine
L-Lysine / Fructoselysine 6-phosphate
Glyphosate / 1-Aminomethylphosphonic acid
Monoethylglycinexylidide / Glycinexylidide
Spermidine / 1,3-Diaminopropane
Putrescine / sym-Homospermidine
[eIF5A-precursor]-lysine / [eIF5A-precursor]-deoxyhypusine
Ethanolamine / Diethanolamine
Putrescine / N1-Acetylspermidine
Agmatine / N1-(3-Aminopropyl)agmatine

Reactions
S-Adenosylmethioninamine + Norspermine <=> 5'-Methylthioadenosine + Caldopentamine + H+ (R11089)
S-Adenosylmethioninamine + Putrescine <=> 5'-Methylthioadenosine + Spermidine (R01920)
tRNA containing 2-thiouridine + Glycine + Folinic acid + Reduced acceptor <=> tRNA containing 5-carboxymethylaminomethyl-2-thiouridine + Tetrahydrofolate + Acceptor + H2O (R08701)
N8-Acetylspermidine + Oxygen + H2O <=> 1,3-Diaminopropane + N4-Acetylaminobutanal + Hydrogen peroxide (R09075)
N-Ethylglycine + H2O + Oxygen <=> Glyoxylate + Ethylamine + Hydrogen peroxide (R05863)
S-Adenosylmethioninamine + Cadaverine <=> 5'-Methylthioadenosine + Aminopropylcadaverine (R08359)
Spermidine + Oxygen + H2O <=> Putrescine + 3-Aminopropanal + Hydrogen peroxide (R09077)
Putrescine + L-Aspartate 4-semialdehyde + NADPH + H+ <=> Carboxyspermidine + H2O + NADP+ (R09079)
S-Adenosylmethioninamine + Spermidine <=> 5'-Methylthioadenosine + Thermospermine + H+ (R09531)
1,3-Diaminopropane + L-Aspartate 4-semialdehyde + NADPH + H+ <=> Carboxynorspermidine + H2O + NADP+ (R09080)
N1-Acetylspermine + Oxygen + H2O <=> Spermidine + 3-Acetamidopropanal + Hydrogen peroxide (R03899)
S-Adenosylmethioninamine + 1,3-Diaminopropane <=> 5'-Methylthioadenosine + Norspermidine + H+ (R03271)
S-Adenosylmethioninamine + Norspermidine <=> 5'-Methylthioadenosine + Norspermine + H+ (R11088)
S-Adenosylmethioninamine + Spermidine <=> 5'-Methylthioadenosine + Spermine (R02869)
Spermine + Oxygen + H2O <=> Spermidine + 3-Aminopropanal + Hydrogen peroxide (R09076)
tRNA containing 5-carboxymethylaminomethyl-2-thiouridine + Oxygen + H2O <=> tRNA containing 5-(aminomethyl)-2-thiouridine + Glyoxylate + Hydrogen peroxide (R08702)
Fructoselysine 6-phosphate + H2O <=> L-Lysine + D-Glucose 6-phosphate (R08125)
2 Glyphosate + Oxygen <=> 2 1-Aminomethylphosphonic acid + 2 Glyoxylate (R11486)
Monoethylglycinexylidide <=> Glycinexylidide (R08296)
Spermidine + Oxygen + H2O <=> 1,3-Diaminopropane + 4-Aminobutyraldehyde + Hydrogen peroxide (R01914)
Putrescine + Spermidine <=> sym-Homospermidine + 1,3-Diaminopropane (R01919)
[eIF5A-precursor]-lysine + Spermidine <=> [eIF5A-precursor]-deoxyhypusine + 1,3-Diaminopropane (R05329)
Ethanolamine + Acetaldehyde <=> Diethanolamine (R05381)
N1-Acetylspermidine + Oxygen + H2O <=> Putrescine + 3-Acetamidopropanal + Hydrogen peroxide (R09074)
S-Adenosylmethioninamine + Agmatine <=> 5'-Methylthioadenosine + N1-(3-Aminopropyl)agmatine (R10338)
Spermidine + Acceptor + H2O <=> 1,3-Diaminopropane + 4-Aminobutyraldehyde + Reduced acceptor (R01915)
2 Putrescine <=> sym-Homospermidine + Ammonia (R00018)

Pathways
Arginine and proline metabolism (rn00330)
beta-Alanine metabolism (rn00410)
Glutathione metabolism (rn00480)
Glycerophospholipid metabolism (rn00564)
Tropane, piperidine and pyridine alkaloid biosynthesis (rn00960)
Drug metabolism - cytochrome P450 (rn00982)
Metabolic pathways (rn01100)
Biosynthesis of secondary metabolites (rn01110)

Orthologs
N1-acetylpolyamine oxidase [EC:1.5.3.13] (K00308)
spermidine dehydrogenase [EC:1.5.99.6] (K00316)
spermidine synthase [EC:2.5.1.16] (K00797)
spermine synthase [EC:2.5.1.22] (K00802)
homospermidine synthase [EC:2.5.1.44] (K00808)
tRNA uridine 5-carboxymethylaminomethyl modification enzyme (K03495)
tRNA modification GTPase [EC:3.6.-.-] (K03650)
fructoselysine 6-phosphate deglycase [EC:3.5.-.-] (K10708)
spermine oxidase [EC:1.5.3.16 1.5.3.-] (K12259)
polyamine oxidase [EC:1.5.3.14 1.5.3.16 1.5.3.-] (K13366)
polyamine oxidase [EC:1.5.3.17] (K13367)
carboxynorspermidine synthase [EC:1.5.1.43] (K13746)
tRNA 5-methylaminomethyl-2-thiouridine biosynthesis bifunctional protein [EC:2.1.1.61 1.5.-.-] (K15461)
polyamine oxidase [EC:1.5.3.17 1.5.3.-] (K17839)
spermidine synthase / saccharopine dehydrogenase (NADP+, L-glutamate-forming) [EC:2.5.1.16 1.5.1.10] (K24034)
